EC 6.3.4.21: nicotinate phosphoribosyltransferase (BRENDA) (part 1 of 2)
Reaction: nicotinate + 5-phospho-alpha-D-ribose 1-diphosphate + ATP + H2O = beta-nicotinate D-ribonucleotide + diphosphate + ADP + phosphate
Class: Ligases > Forming carbon-nitrogen bonds > Other carbon-nitrogen ligases
Synonyms: EC 2.4.2.11, More, NA phosphoribosyltransferase, NAPRT, NAPRTase, niacin ribonucleotidase, nicotinate phosphoribosyltransferase, nicotinate phosphoribosyltransferases, nicotinate-nucleotide:pyrophosphate phospho-alpha-D-ribosyltransferase, nicotinic acid mononucleotide glycohydrolase, nicotinic acid mononucleotide pyrophosphorylase, nicotinic acid phosphoribosyltransferase, NPRTase, pncB
BRENDA pathways: NAD metabolism
KEGG pathways: Nicotinate and nicotinamide metabolism
MetaCyc pathways: NAD salvage (plants); NAD salvage pathway I (PNC VI cycle); NAD salvage pathway V (PNC V cycle)

Imsande, J. Pathway of diphosphopyridine nucleotide biosynthesis in Escherichia coli (1961), J. Biol. Chem., 236, 1494-1497.
Organisms: Escherichia coli
Protein: K-12
Natural substrates and products: nicotinate + 5-phospho-alpha-D-ribose 1-diphosphate + ATP + H2O -> beta-nicotinate D-ribonucleotide + diphosphate + ADP + phosphate
Substrates and products: nicotinate + 5-phospho-alpha-D-ribose 1-diphosphate + ATP + H2O <=> beta-nicotinate D-ribonucleotide + diphosphate + ADP + phosphate
Cofactors: ATP (activation); ATP (together with Mg2+); UTP
Metals and ions: Mg2+ (requirement); Mg2+ (maximal activity: 20 mM); Mg2+ (synergism with ATP); NaF (activation)
Activators (+): GSH (activation)
KM: 0.002 mM for nicotinate; 0.03 mM for 5-phospho-alpha-D-ribose 1-diphosphate; 0.4 mM for ATP
pH optimum: 8.5
pH range: active over a wide range
Temperature optimum: 37 °C (assay at)
Purification: bacteria disruption by alumina grinding, protamine sulfate precipitation and chromatography on DEAE-cellulose
Names used: nicotinic acid mononucleotide pyrophosphorylase

Imsande, J.; Handler, P. Biosynthesis of diphosphopyridine nucleotide. III. Nicotinic acid mononucleotide pyrophosphorylase (1961), J. Biol. Chem., 236, 525-530.
Organisms: Bos taurus
Protein: beef
Natural substrates and products: nicotinate + 5-phospho-alpha-D-ribose 1-diphosphate + ATP + H2O -> beta-nicotinate D-ribonucleotide + diphosphate + ADP + phosphate
Substrates and products: nicotinate + 5-phospho-alpha-D-ribose 1-diphosphate + ATP + H2O <=> beta-nicotinate D-ribonucleotide + diphosphate + ADP + phosphate
Cofactors: ATP (activation); ATP (60-70% stimulation with different enzyme preparations, the largest effects are observed with aged preparations of the enzyme); ATP (together with Mg2+); CTP (20-30% as effective as ATP); GTP (20-30% as effective as ATP); ITP (20-30% as effective as ATP)
Metals and ions: Mg2+ (requirement); Mg2+ (synergism with ATP); MgATP2- (maximal activation at equimolar levels of Mg2+ and ATP, presumably enzyme structure stabilizing); no activation by borate, sulfate; phosphate
Activators (+): no activation by ADP; 3,5-cycloadenosine, borate and sulfate do not affect the reaction rate
Inhibitors (-): diphosphate; Mg2+ (at higher concentrations than ATP, when free Mg2+ ions occur); no inhibition by nicotinamide; no inhibition by nicotinate, up to 10 mM; nicotinate mononucleotide (competitive to both substrates); tripolyphosphate; UTP (weak)
KM: 0.001 mM for nicotinate; 0.05 mM for 5-phospho-alpha-D-ribose 1-diphosphate
Specific activity: 0.0012 µmol/min/mg
Localisation: soluble
Source tissue: liver
pH optimum: 7.2 (broad, phosphorolysis)
pH range: active over a wide range; 5.5-8 (about half-maximal activity at pH 5.5 and about 85% of maximal activity at pH 8)
Temperature optimum: 37 °C (assay at)
pH stability: 6.5 (inactivation below, phosphorolysis)
Storage: -12°C, partially purified enzyme preparation, t1/2: at least 3 months
Purification: extraction, ammonium sulfate fractionation and chromatography on DEAE-cellulose
Names used: nicotinic acid mononucleotide pyrophosphorylase

Kosaka, A.; Spivey, H.O.; Gholson, R.K. Nicotinate phosphoribosyltransferase of yeast. Purification and properties (1971), J. Biol. Chem., 246, 3277-3283.
Organisms: Saccharomyces cerevisiae
Protein: bakers´yeast
Natural substrates and products: nicotinate + 5-phospho-alpha-D-ribose 1-diphosphate + ATP + H2O -> beta-nicotinate D-ribonucleotide + diphosphate + ADP + phosphate (first step in NAD+-(salvage) biosynthesis)
Substrates and products: nicotinate + 5-phospho-alpha-D-ribose 1-diphosphate + ATP + H2O -> beta-nicotinate D-ribonucleotide + diphosphate + ADP + phosphate
Cofactors: ATP (1 mol ATP is hydrolyzed to ADP plus phosphate per mol product formed); ATP (together with Mg2+); CTP (one third the activity of ATP); GTP (shows almost as much activity as ATP); ITP (shows almost as much activity as ATP); TTP (not); UTP (one third the activity of ATP)
Metals and ions: Mg2+ (requirement); Mg2+ (synergism with ATP); Mg2+ (1-10 mM); MgATP2-; phosphate (activation, 0.01-0.1 M, in the presence of Mg2+)
Activators (+): no activation by ADP; no activation by 3'-AMP, 5'-AMP
Inhibitors (-): Mg2+ (above 10 mM, significant pH alterations); phosphate (0.1 M and above)
KM: 0.09 mM for ATP
Specific activity: 2.3 µmol/min/mg
Molecular weight: 43000 Da (gel filtration)
pH optimum: 7.5-8.5 (broad)
pH range: 5.5-10 (about half-maximal activity at pH 5.5 and 10)
Temperature optimum: 37 °C (assay at)
Thermal stability: 50 °C (5 min: 95% loss of activity, MgATP2-, Mg-phosphoribose diphosphate, ATP, GTP or nicotinic acid protect, with 27%, 37%, 52%, 54% or 61% loss of activity, respectively. 10 min: 97% loss of activity, MgATP2-, Mg-5-phospho-alpha-D-ribose 1-diphosphate, ATP, GTP or nicotinic acid protect, with 43%, 52%, 60%, 63% or 69% loss of activity, respectively)
Stability: heat, unstable to, substrates protect
Storage: -25°C, at least 1 month
Purification: extraction, ammonium sulfate fractionation, chromatography on DEAE-cellulose and hydroxylapatite, 1000fold purified

Gaut, Z.N.; Solomon, H.M. Inhibition of nicotinate phosphoribosyltransferase in human platelet lysate by nicotinic acid analogs (1971), Biochem. Pharmacol., 20, 2903-2906.
Organisms: Homo sapiens
Substrates and products: one mol ATP is cleaved per mol product formed; no ATPase activity in the absence of substrates; nicotinate + 5-phospho-alpha-D-ribose 1-diphosphate + ATP + H2O -> beta-nicotinate D-ribonucleotide + diphosphate + ADP + phosphate (the pyridine N and carboxyl groups are important for interaction with the enzyme)
Cofactors: ATP (1 mol ATP is hydrolyzed to ADP plus phosphate per mol product formed); ATP (together with Mg2+)
Metals and ions: Mg2+ (requirement); Mg2+ (synergism with ATP)
Inhibitors (-): no inhibition by 4-hydroxy-nicotinate; Nicotinate analogues
KM: 0.024 mM for nicotinate
Source tissue: blood platelet
Temperature optimum: 37 °C (assay at)

Niedel, J.; Dietrich, L.S. Nicotinate phosphoribosyltransferase of human erythrocytes. Purification and properties (1973), J. Biol. Chem., 248, 3500-3505.
Organisms: Homo sapiens
Natural substrates and products: nicotinate + 5-phospho-alpha-D-ribose 1-diphosphate + ATP + H2O -> beta-nicotinate D-ribonucleotide + diphosphate + ADP + phosphate (first step in NAD+-(salvage) biosynthesis)
Substrates and products: one mol ATP is cleaved per mol product formed; no ATPase activity in the absence of substrates; nicotinate + 5-phospho-alpha-D-ribose 1-diphosphate + ATP + H2O -> beta-nicotinate D-ribonucleotide + diphosphate + ADP + phosphate
Cofactors: ATP (activation); ATP (1 mol ATP is hydrolyzed to ADP plus phosphate per mol product formed)
KM: 0.0005 mM for nicotinate (in the presence of ATP); 0.024 mM for nicotinate (reduced to 0.0005 mM in the presence of ATP); 0.06-0.1 mM for 5-phospho-alpha-D-ribose 1-diphosphate; 0.1 mM for 5-phospho-alpha-D-ribose 1-diphosphate (0.005 mM in the presence of ATP)
Specific activity: 0.052 µmol/min/mg
Source tissue: erythrocyte
Molecular weight: 86000 Da (gel filtration)
pH optimum: 6.5-8 (broad, 0.2 M potassium phosphate buffer or 0.05 M Tris-Cl)
Temperature optimum: 37 °C (assay at)
pH stability: 5-10 (stable, 0.2 M potassium phosphate buffer)
Stability: 50% activity recovered at salt concentrations of 50 mM, inactivation with salt concentrations below 20 mM, 20-35% glycerol partially protects; glycerol, 20-35%, stabilizes during dialysis against low buffer concentrations, more highly purified preparations require higher glycerol concentrations
Storage: -70°C, t1/2: 3 months
Purification: ammonium sulfate fractionation, chromatography on DEAE-cellulose, chromatography on Sephadex, affinity column chromatography and hydroxylapatite column chromatography, 30000fold purified
Names used: nicotinate phosphoribosyltransferase

Hanna, L.S.; Hess, S.L.; Sloan, D.L. Kinetic analysis of nicotinate phosphoribosyltransferase from yeast using high pressure liquid chromatography (1983), J. Biol. Chem., 258, 9745-9754.
Organisms: Saccharomyces cerevisiae
Protein: Budweiser brand; bakers´yeast
Reaction and mechanism: nicotinate + 5-phospho-alpha-D-ribose 1-diphosphate + ATP + H2O = beta-nicotinate D-ribonucleotide + diphosphate + ADP + phosphate (ordered ping pong kinetic mechanism)
Natural substrates and products: nicotinate + 5-phospho-alpha-D-ribose 1-diphosphate + ATP + H2O -> beta-nicotinate D-ribonucleotide + diphosphate + ADP + phosphate
Substrates and products: ATP and phosphoribose diphosphate compete for ATP-binding site; ATPase activity in the presence of either product and in the absence of phosphoribose diphosphate
Inhibitors (-): 5-phospho-alpha-D-ribose 1-diphosphate (at high concentrations); nicotinate mononucleotide
KM: 0.023 mM for nicotinate; 0.024 mM for 5-phospho-alpha-D-ribose 1-diphosphate; 0.07 mM for ATP
Molecular weight: 45000 Da (SDS-PAGE in the presence and absence of mercaptoethanol)
pH optimum: pI: 6.9
Purification: extraction, fractionation chromatography on phosphocellulose, hydroxyapatite, blue Sephadex and DEAE-cellulose

Hayakawa, T.; Shibata, K.; Iwai, K. Purification and some properties of nicotinate phosphoribosyltransferase from hog liver (1984), Agric. Biol. Chem., 48, 445-453.
Organisms: Rattus norvegicus, Rattus norvegicus male Wistar, Sus scrofa
Protein: male Wistar strain [Rattus norvegicus, Rattus norvegicus male Wistar]; hog [Sus scrofa]
Substrates and products: nicotinate + 5-phospho-alpha-D-ribose 1-diphosphate + ATP + H2O -> beta-nicotinate D-ribonucleotide + diphosphate + ADP + phosphate [Rattus norvegicus, Rattus norvegicus male Wistar]; nicotinate + 5-phospho-alpha-D-ribose 1-diphosphate + ATP + H2O -> beta-nicotinate D-ribonucleotide + diphosphate + ADP + phosphate (no phosphoribosylation of nicotinamide, quinolic acid, adenine or hypoxanthine) [Sus scrofa]
Cofactors: ATP (activation) [Rattus norvegicus, Sus scrofa]; ATP (together with Mg2+) [Sus scrofa]; ATP (together with Co2+) [Sus scrofa]; GTP (not) [Sus scrofa]; ITP (not) [Sus scrofa]
Metals and ions: Co2+ (requirement, slight synergism with ATP, more effective than Mg2+ with or without ATP) [Sus scrofa]; Fe2+ (slight stimulation, synergism with ATP) [Sus scrofa]; Mg2+ (requirement) [Sus scrofa]; Mg2+ (synergism with ATP) [Sus scrofa]; Mn2+ (requirement, 7.5 mM, no synergism with ATP, more effective than Mg2+ with or without ATP) [Sus scrofa]; absolute requirement of divalent cation, no activation with Ba2+, Ca2+, Cu2+, Cd2+, Al3+, Fe3+ [Sus scrofa]; Zn2+ (slight stimulation) [Sus scrofa]
Activators (+): no activation by ADP [Sus scrofa]; no activation by AMP, 2'-AMP [Sus scrofa]; no activation by 3'-AMP, 5'-AMP [Sus scrofa]
Inhibitors (-): ATP (in the presence of Mn2+) [Rattus norvegicus, Sus scrofa]; GDP [Sus scrofa]; GMP [Sus scrofa]; IDP [Sus scrofa]; IMP [Sus scrofa]; ITP [Sus scrofa]; Monoiodoacetic acid (1 mM and above) [Sus scrofa]; no inhibition by antibodies against pig kidney quinolinate phosphoribosyltransferase; no inhibition by nicotinamide mononucleotide, deamino-NAD+ [Sus scrofa]; N-ethylmaleimide (0.1 mM and above) [Sus scrofa]; NAD+ (weak inhibitor) [Sus scrofa]; NADH (weak inhibitor) [Sus scrofa]; NADP+ (weak inhibitor) [Sus scrofa]; NADPH (weak inhibitor) [Sus scrofa]; Nicotinate analogues (not) [Sus scrofa]; nicotinate mononucleotide (competitive to nicotinate and noncompetitive to phosphoribobose diphosphate) [Sus scrofa]; PCMB (0.01 mM and above) [Sus scrofa]; Pyrazine 2-carboxylic acid [Sus scrofa]; Pyridazine-4,5-dicarboxylic acid (weak, 10% less activity) [Sus scrofa]
Specific activity: 0.095 µmol/min/mg (crude extract) [Sus scrofa]; 160.5 µmol/min/mg (DEAE-Sephadex fraction) [Sus scrofa]; 421.2 µmol/min/mg (Sephacryl fraction) [Sus scrofa]; 457.3 µmol/min/mg (phenyl-Sepharose fraction) [Sus scrofa]
Source tissue: blood clot [Rattus norvegicus]; heart [Rattus norvegicus]; kidney [Rattus norvegicus]; liver [Rattus norvegicus, Sus scrofa]; distribution in rat tissues: trace activities in brain, lung or stomach, not in thigh muscle, testis or serum [Rattus norvegicus]; pancreas [Rattus norvegicus]; small intestine [Rattus norvegicus]; spleen [Rattus norvegicus]
Subunits: dimer (2 * 63000, SDS-PAGE) [Sus scrofa]
Molecular weight: 63000 Da (2 * 63000, SDS-PAGE) [Sus scrofa]; 120000 Da (liver, SDS-PAGE) [Sus scrofa]
pH optimum: pI: 4.8 [Sus scrofa]; 7.3-7.4 [Sus scrofa]
Temperature optimum: 37 °C (assay at) [Rattus norvegicus, Sus scrofa]
Purification: ammonium hydroxide precipitation, chromatography on DEAE-Sephadex, Sephacryl and phenyl-Sepharose [Sus scrofa]; homogenates [Rattus norvegicus]
Names used: NPRTase []

Hayakawa, T.; Shibata, K.; Iwai, K. Nicotinate phosphoribosyltransferase from hog liver: regulatory effect of ATP at a physiological concentrations of 5-phosphoribosyl-1-pyrophosphte (1984), Agric. Biol. Chem., 48, 455-460.
Organisms: Rattus norvegicus, Sus scrofa
Substrates and products: nicotinate + 5-phospho-alpha-D-ribose 1-diphosphate + ATP + H2O -> beta-nicotinate D-ribonucleotide + diphosphate + ADP + phosphate [Rattus norvegicus, Sus scrofa]
Cofactors: ATP (activation) [Rattus norvegicus, Sus scrofa]; ATP (requirement in the absence of phosphate) [Sus scrofa]
Metals and ions: phosphate (markedly stimulates even in the absence of ATP) [Rattus norvegicus, Sus scrofa]
KM: 0.013 mM for 5-phospho-alpha-D-ribose 1-diphosphate (reduced to 0.002 mM in the presence of ATP) [Rattus norvegicus, Sus scrofa]; 0.22 mM for nicotinate (reduced to 0.053 mM in the presence of ATP) [Rattus norvegicus, Sus scrofa]
Source tissue: liver [Rattus norvegicus, Sus scrofa]
Temperature optimum: 37 °C (assay at) [Rattus norvegicus, Sus scrofa]
Stability: dialysis against 50 mM Tris-HCl buffer at pH 7.3 in the absence of potassium phosphate, significant loss of activity [Rattus norvegicus, Sus scrofa]
Names used: NPRTase []

Kosaka, A.; Spivey, H.O.; Gholson, R.K. Yeast nicotinic acid phosphoribosyltransferase. Studies of reaction paths, phosphoenzyme, and Mg2+ effects (1977), Arch. Biochem. Biophys., 179, 334-341.
Organisms: Saccharomyces cerevisiae
Reaction and mechanism: nicotinate + 5-phospho-alpha-D-ribose 1-diphosphate + ATP + H2O = beta-nicotinate D-ribonucleotide + diphosphate + ADP + phosphate (sequential steady state mechanism)
Substrates and products: nicotinate + 5-phospho-alpha-D-ribose 1-diphosphate + ATP + H2O -> beta-nicotinate D-ribonucleotide + diphosphate + ADP + phosphate
Metals and ions: Mg2+ (requirement); Mg2+ (0.5-15 mM); phosphate (50 mM, strongly stimulates)
Inhibitors (-): 5-phospho-alpha-D-ribose 1-diphosphate (at high concentrations, when Mg2+ below 0.03 mM); ATP (at high concentrations with Mg2+ below 0.03 mM); MgADP- (non-competitive to Mg-ATP or Mg-diphosphate); nicotinate mononucleotide (competitive to MgATP2-; non-competitive to nicotinate)
Temperature optimum: 37 °C (assay at)
Names used: nicotinate phosphoribosyltransferase

Imsande, J. A cross-linked control system. I. Properties of a triphosphate-dependent nicotinic acid mononucleotide pyrophosphorylase from Bacillus subtilis (1964), Biochim. Biophys. Acta, 85, 255-264.
Organisms: Bacillus subtilis, Bacillus subtilis SB19
Protein: SB19 [Bacillus subtilis, Bacillus subtilis SB19]
Substrates and products: one mol ATP is cleaved per mol product formed [Bacillus subtilis, Bacillus subtilis SB19]; nicotinate + 5-phospho-alpha-D-ribose 1-diphosphate + ATP + H2O <=> beta-nicotinate D-ribonucleotide + diphosphate + ADP + phosphate (favoured reaction) [Bacillus subtilis, Bacillus subtilis SB19]; nicotinate + 5-phospho-alpha-D-ribose 1-diphosphate + GTP + H2O -> beta-nicotinate D-ribonucleotide + diphosphate + GDP + phosphate [Bacillus subtilis, Bacillus subtilis SB19]
Cofactors: ATP (1 mol ATP is hydrolyzed to ADP plus phosphate per mol product formed) [Bacillus subtilis]; CTP (activation, about 70% as effective as ATP) [Bacillus subtilis]; GTP (activation, equally effective as ATP) [Bacillus subtilis]; ITP (activation, about 90% as effective as ATP) [Bacillus subtilis]; TTP (activation, about 30% as effective as ATP) [Bacillus subtilis]; UTP (activation, about 50% as effective as ATP) [Bacillus subtilis]
Activators (+): tripolyphosphate (activation, can replace ATP) [Bacillus subtilis]
Inhibitors (-): 3-acetylpyridine [Bacillus subtilis]; 3-Pyridylcarbinol (weak inhibitor) [Bacillus subtilis]; 3-Pyridylcarboxaldehyde [Bacillus subtilis]; 5-Fluoronicotinic acid [Bacillus subtilis]; KCN [Bacillus subtilis]; Methyl 3-pyridylcarbinol (weak inhibitor) [Bacillus subtilis]; no inhibition by nicotinamide; no inhibition by quinolinic acid, AMP, GMP [Bacillus subtilis]; NAD+ (not) [Bacillus subtilis]; NADP+ (not) [Bacillus subtilis]; nicotinate mononucleotide (not) [Bacillus subtilis]; nucleoside diphosphates (e.g. ADP or GDP) [Bacillus subtilis]; Urea (competitive to nicotinate mononucleotide) [Bacillus subtilis]
KM: 0.0008-0.0015 mM for nicotinate [Bacillus subtilis]; 0.06-0.1 mM for 5-phospho-alpha-D-ribose 1-diphosphate [Bacillus subtilis]; 0.34 mM for GTP [Bacillus subtilis]; 0.35 mM for ATP [Bacillus subtilis]
pH optimum: 8.5 [Bacillus subtilis]
pH range: 6.5-9 [Bacillus subtilis]
Temperature optimum: 37 °C (assay at) [Bacillus subtilis]
Purification: partial, extraction, ammonium sulfate fractionation and chromatography on DEAE-cellulose, 60fold purified [Bacillus subtilis]
Names used: nicotinic acid mononucleotide pyrophosphorylase [Bacillus subtilis]

Gross, J.W.; Rajavel, M.; Grubmeyer, C. Kinetic mechanism of nicotinic acid phosphoribosyltransferase. Implications for energy coupling (1998), Biochemistry, 37, 4189-4199.
Organisms: Salmonella enterica subsp. enterica serovar Typhimurium
Substrates and products: nicotinate + 5-phospho-alpha-D-ribose 1-diphosphate + ATP + H2O <=> beta-nicotinate D-ribonucleotide + diphosphate + ADP + phosphate (the enzyme is a facultative ATPase that uses ATP hydrolysis to drive the synthesis of nicotinate mononucleotide and diphosphate from nicotinic acid and phosphoribosyl diphosphate in a steady-state reaction, the enzyme undergoes phosphorylation in His-219 by bound ATP, phosphorylated enzyme has higher affinity for substrates than does nonphosphorylated enzyme); nicotinate + 5-phospho-alpha-D-ribose 1-diphosphate + ITP + H2O -> beta-nicotinate D-ribonucleotide + diphosphate + IDP + phosphate; nicotinate + 5-phospho-alpha-D-ribose 1-diphosphate + ITP + H2O -> beta-nicotinate D-ribonucleotide + diphosphate + IDP + phosphate (5-phospho-alpha-D-ribose 1-diphosphate in complex with Mg)
Cofactors: ATP (reaction accelerated 10-30fold); ITP
KM: 0.02 mM for 5-phospho-alpha-D-ribose 1-diphosphate (in the coupled reaction, 200fold lower than in the uncoupled reaction); 0.33 mM for ATP; 1.16 mM for ITP (good alternative substrate for ATP)

Rajavel, M.; Lalo, D.; Gross, J.W.; Grubmeyer, C. Conversion of a cosubstrate to an inhibitor. Phosphorylation mutants of nicotinic acid phosphoribosyltransferase (1998), Biochemistry, 37, 4181-4188.
Organisms: Saccharomyces cerevisiae, Salmonella enterica subsp. enterica serovar Typhimurium
Protein: NPT1 (P39683) [Saccharomyces cerevisiae]
Substrates and products: negligible ATPase activity in the absence of nicotinic acid [Salmonella enterica subsp. enterica serovar Typhimurium]; nicotinate + 5-phospho-alpha-D-ribose 1-diphosphate + ATP + H2O -> beta-nicotinate D-ribonucleotide + diphosphate + ADP + phosphate [Saccharomyces cerevisiae]; nicotinate + 5-phospho-alpha-D-ribose 1-diphosphate + ATP + H2O -> beta-nicotinate D-ribonucleotide + diphosphate + ADP + phosphate (the enzyme is a facultative ATPase that uses ATP hydrolysis to drive the synthesis of nicotinate mononucleotide and diphosphate from nicotinic acid and phosphoribosyl diphosphate in a steady-state reaction, the enzyme undergoes phosphorylation in His-219 by bound ATP, phosphorylated enzyme has higher affinity for substrates than does nonphosphorylated enzyme) [Salmonella enterica subsp. enterica serovar Typhimurium]; nicotinate + 5-phospho-alpha-D-ribose 1-diphosphate + ATP + H2O -> beta-nicotinate D-ribonucleotide + diphosphate + ADP + phosphate (mutants in the His-219 residue do catalyze the slow formation of nicotinic acid mononucleotide in the absence of ATP similarly to the wild type enzymes) [Salmonella enterica subsp. enterica serovar Typhimurium]
Cofactors: ATP (1 mol ATP is hydrolyzed to ADP plus phosphate per mol product formed) [Salmonella enterica subsp. enterica serovar Typhimurium, Saccharomyces cerevisiae]; ATP (the Vmax of nicotinic acid mononucleotide synthesis activity is stimulated 10fold) [Salmonella enterica subsp. enterica serovar Typhimurium]
Inhibitors (-): ATP [Saccharomyces cerevisiae]; ATP (3 mM, competitive inhibition of nicotinic acid mononucleotide formation in mutants enzymes) [Salmonella enterica subsp. enterica serovar Typhimurium]
KM: 0.3 mM for nicotinate [Salmonella enterica subsp. enterica serovar Typhimurium]; 0.33-0.4 mM for nicotinate (mutant enzymes) [Salmonella enterica subsp. enterica serovar Typhimurium]; 2.3-48 mM for 5-phospho-alpha-D-ribose 1-diphosphate (mutant enzymes) [Salmonella enterica subsp. enterica serovar Typhimurium]; 4.5 mM for 5-phospho-alpha-D-ribose 1-diphosphate [Salmonella enterica subsp. enterica serovar Typhimurium]
Subunits: monomer (1 * 45529, gel filtration) [Salmonella enterica subsp. enterica serovar Typhimurium]
Molecular weight: 45500 Da (mutant enzyme, SDS-PAGE) [Salmonella enterica subsp. enterica serovar Typhimurium]; 45529 Da (1 * 45529, gel filtration) [Salmonella enterica subsp. enterica serovar Typhimurium]; 45540 Da (SDS-PAGE) [Salmonella enterica subsp. enterica serovar Typhimurium]; 45550 Da (mutant enzyme, SDS-PAGE) [Salmonella enterica subsp. enterica serovar Typhimurium]
Stability: first order activity loss in the presence of 1/200 trypsin/enzyme [Salmonella enterica subsp. enterica serovar Typhimurium]; sensitive to trypsin, partial proteolysis, 4fold increase in t1/2 for inactivation in the presence of 1 mM MgATP2- [Salmonella enterica subsp. enterica serovar Typhimurium]
Storage: 4ΒΊC, as 70% saturated ammonium sulfate suspensions in 200 mM phosphate buffer, pH 8, 10% glycerol and 5 mM DTT [Salmonella enterica subsp. enterica serovar Typhimurium]
Cloning: expression in Escherichia coli [Saccharomyces cerevisiae]

Rajavel, M.; Gross, J.W.; Segura, E.; Moore, W.T.; Grubmeyer, C. Limited proteolysis of Salmonella typhimurium nicotinic acid phosphoribosyltransferase reveals ATP-linked conformational change (1996), Biochemistry, 35, 3909-3916.
Organisms: Salmonella enterica subsp. enterica serovar Typhimurium
Substrates and products: nicotinate + 5-phospho-alpha-D-ribose 1-diphosphate + ATP + H2O -> beta-nicotinate D-ribonucleotide + diphosphate + ADP + phosphate (the enzyme is a facultative ATPase that uses ATP hydrolysis to drive the synthesis of nicotinate mononucleotide and diphosphate from nicotinic acid and phosphoribosyl diphosphate in a steady-state reaction, the enzyme undergoes phosphorylation in His-219 by bound ATP, phosphorylated enzyme has higher affinity for substrates than does nonphosphorylated enzyme)
Cofactors: ATP (2000fold increase in the Kcat/KM)
Stability: first order activity loss in the presence of 1/200 trypsin/enzyme; rapidly inactivates the ATPase and nicotinic acid mononucleotide synthesis activities with cleavages at Arg-384 and Lys-374, ATP and 5-phospho-alpha-D-ribose 1-diphosphate increase the t1/2 for inactivation 8fold and 4fold, respectively, and 32fold, together
Storage: 4ΒΊC, as 70% saturated ammonium sulfate suspensions in 200 mM phosphate buffer, pH 8, 10% glycerol and 5 mM DTT
Purification: bacterial suspension disruption and centrifugation, chromatography on Q-Sepharose and phenyl-Sepharose
Names used: NAPRTase; nicotinic acid phosphoribosyltransferase

Vinitsky, A.; Grubmeyer, C. A new paradigm for biochemical energy coupling. Salmonella typhimurium nicotinate phosphoribosyltransferase (1993), J. Biol. Chem., 268, 26004-26010.
Organisms: Salmonella enterica subsp. enterica serovar Typhimurium
Substrates and products: nicotinate + 5-phospho-alpha-D-ribose 1-diphosphate + ATP + H2O <=> beta-nicotinate D-ribonucleotide + diphosphate + ADP + phosphate (the enzyme is a facultative ATPase that uses ATP hydrolysis to drive the synthesis of nicotinate mononucleotide and diphosphate from nicotinic acid and phosphoribosyl diphosphate in a steady-state reaction, the enzyme undergoes phosphorylation in His-219 by bound ATP, phosphorylated enzyme has higher affinity for substrates than does nonphosphorylated enzyme)
Cofactors: ATP (1 mol ATP is hydrolyzed to ADP plus phosphate per mol product formed)
KM: 0.0015 mM for nicotinate (pncB gene, in the coupled reaction); 0.022 mM for 5-phospho-alpha-D-ribose 1-diphosphate (pncB gene, in the coupled reaction); 0.29 mM for nicotinate (pncB gene, in the uncoupled reaction); 4.5 mM for 5-phospho-alpha-D-ribose 1-diphosphate (pncB gene, in the uncoupled reaction)
Specific activity: 3 µmol/min/mg
Localisation: soluble
Subunits: monomer
Molecular weight: 45000 Da (pncB gene, SDS-PAGE)
Storage: 4ºC, as 70% saturated ammonium sulfate suspensions in 200 mM phosphate buffer, pH 8, 10% glycerol and 5 mM DTT; t1/2: at least 2 months
Cloning: expression of pncB gene on a multicopy pUC19 plasmid in Salmonella typhimurium
Purification: bacterial suspension disruption and centrifugation, chromatography on Sephadex-G, DEAE-Toyopearl, Cibacron Blue and Sephacryl gel filtration
Names used: NAPRTase; nicotinate phosphoribosyltransferase; nicotinic acid phosphoribosyltransferase

Pescaglini, M.; Micheli, V.; Simmonds, H.A.; Rocchigiani, M.; Pompucci, G. Nicotinic acid phosphoribosyltransferase activity in human erythtocytes: studies using a niw HPLC method (1994), Clin. Chim. Acta, 229, 15-25.
Organisms: Homo sapiens
Natural substrates and products: nicotinate + 5-phospho-alpha-D-ribose 1-diphosphate + ATP + H2O -> beta-nicotinate D-ribonucleotide + diphosphate + ADP + phosphate (lack of the de novo pathway for NAD+ synthesis from tryptophan, utilizes both nicotinic acid and nicotinamide as NAD+ precursors)
Substrates and products: nicotinate + 5-phospho-alpha-D-ribose 1-diphosphate + ATP + H2O -> beta-nicotinate D-ribonucleotide + diphosphate + ADP + phosphate (in the presence of Mg2+ and inorganic phosphate)
Source tissue: erythrocyte
Storage: -70ΒΊC, no significantly decreased activity for up to 3 years, no significantly decreased after 8 years
Purification: heparinised blood lysates

Grubmeyer, C.T.; Gross, J.W.; Rajavel, M. Energy coupling through molecular discrimination: nicotinate phosphoribosyltransferase (1999), Methods Enzymol., 308, 28-48.
Organisms: Mycobacterium tuberculosis, Mycobacterium tuberculosis H37Rv, Saccharomyces cerevisiae, Salmonella enterica subsp. enterica serovar Typhimurium
Protein: ogt (P9WJW5) [Mycobacterium tuberculosis, Mycobacterium tuberculosis H37Rv]; NPT1 (P39683) [Saccharomyces cerevisiae]; pncB (P22253) [Salmonella enterica subsp. enterica serovar Typhimurium]
Substrates and products: nicotinate + 5-phospho-alpha-D-ribose 1-diphosphate + ATP + H2O -> beta-nicotinate D-ribonucleotide + diphosphate + ADP + phosphate [Mycobacterium tuberculosis, Mycobacterium tuberculosis H37Rv]
Cofactors: ATP (1640fold increase in the product/substrate ratio) [Salmonella enterica subsp. enterica serovar Typhimurium]
Molecular weight: 45530 Da (predicted from DNA sequence) [Salmonella enterica subsp. enterica serovar Typhimurium]
pH stability: 8.3 (native enzyme, unstable) [Salmonella enterica subsp. enterica serovar Typhimurium]
Thermal stability: thermostability of the enzyme is increased by ATP and 5-phospho-alpha-D-ribose 1-diphosphate [Saccharomyces cerevisiae, Salmonella enterica subsp. enterica serovar Typhimurium]

Shin, D.H.; Oganesyan, N.; Jancarik, J.; Yokota, H.; Kim, R.; Kim, S.H. Crystal structure of a nicotinate phosphoribosyltransferase from Thermoplasma acidophilum (2005), J. Biol. Chem., 280, 18326-18335.
Organisms: Thermoplasma acidophilum
Protein: Ta1145 (Q9HJ28)
Reaction and mechanism: nicotinate + 5-phospho-alpha-D-ribose 1-diphosphate + ATP + H2O = beta-nicotinate D-ribonucleotide + diphosphate + ADP + phosphate (active site structure)
Subunits: hexamer (6 * 43000, (alphabeta)3, SDS-PAGE and crystal structure analysis); enzyme monomer consists of 3 dimeric domains: an N-terminal alpha + beta domain, a central alpha/beta domain, and a C-terminal domain containing an unique zinc finger
Molecular weight: 43000 Da (6 * 43000, (alphabeta)3, SDS-PAGE and crystal structure analysis)
Crystal structure: recombinant detagged wild-type and selenomethionine-labeled enzymes, hanging drop vapour diffusion method, room temperature, 0.001 ml protein solution mixed with equal volume of well solution containing 0.2 M ammonium acetate, 0.1 M Tris-HCl, pH 8.5, 45% 2-methyl-2,4-pentanediol, 1 week, crystallization condition screening using sitting drop vapour diffusion at room temperature, iridium complexed, X-ray diffraction structure determination and analysis at 2.8 A resolution
Cloning: expression of the enzyme as His6-tagged-maltose-binding fusion protein containing a tobacco etch virus protease cleavage site in Escherichia coli strain BL21(DE3) for the wild-type, and in strain B834(DE3) for a selenomethionine-labeled variant
Purification: recombinant tagged wild-type and selenomethionine-labeled fusion enzymes from Escherichia coli to homogeneity by high-trap chelating nickel affinity chromatography
Names used: NAPRTase

Chappie, J.S.; Canaves, J.M.; Han, G.W.; Rife, C.L.; Xu, Q.; Stevens, R.C. The structure of a eukaryotic nicotinic acid phosphoribosyltransferase reveals structural heterogeneity among type II PRTases (2005), Structure, 13, 1385-1396.
Organisms: Saccharomyces cerevisiae
Protein: NPT1 (P39683) (gene NPT1 at ocus YOR209C, eukaryotic type II enzyme)
Reaction and mechanism: nicotinate + 5-phospho-alpha-D-ribose 1-diphosphate + ATP + H2O = beta-nicotinate D-ribonucleotide + diphosphate + ADP + phosphate (active site structure)
Natural substrates and products: molecular evolution mechanism; nicotinate + 5-phospho-alpha-D-ribose 1-diphosphate + ATP + H2O <=> beta-nicotinate D-ribonucleotide + diphosphate + ADP + phosphate (essential for the NAD salvage pathway)
Substrates and products: nicotinate + 5-phospho-alpha-D-ribose 1-diphosphate + ATP + H2O <=> beta-nicotinate D-ribonucleotide + diphosphate + ADP + phosphate
Activators (+): ATP (functional modulation by ATP via autophosphorylation of His232, activation by ATP hydrolysis, determination of the binding site)
Crystal structure: recombinant selenomethionine-labeled enzyme, 10-30 mg/ml, in 10 mM Tris, pH 7.8, 150 mM NaCl, nanodroplet vapour diffusion method, 4°C, reservoir solution contains 6-16% PEG 5000 monomethyl ether, 0.06 M MES, and 0.04 M NaMES, pH 6.0, usage of 15-20% ethylene glycol as cryoprotectant, X-ray structure determination and analysis at 1.75 A resolution
Cloning: expression of N-terminally tagged enzyme as selenomethionine-labeled variant in Escherichia coli strain DL41
Purification: recombinant N-terminally tagged selenomethionine-labeled enzyme variant from Escherichia coli strain DL41
Names used: enzyme is a member of the phosphoribosyltransferase superfamily or PRTase superfamily; NAPRTase; nicotinic acid phosphoribosyltransferase